DVL2 (dishevelled segment polarity protein 2)
Homo sapiens, CollecTRI2

Regulator class: candidate transcription cofactor
Content: signed links from curated resources and from text mining of abstracts (ExTRI2); counts in brackets are statements of an increase or a decrease

Activated targets (33):
- MMP1 (matrix metallopeptidase 1): ExTRI2; PMID 25622892
- KDR (kinase insert domain receptor): ExTRI2; PMID 35144597
- PITX2 (paired like homeodomain 2): ExTRI2; PMID 12421720
- AXIN2 (axin 2): ExTRI2; PMID 30787621
- RHOA (ras homolog family member A): ExTRI2 (2 up, 0 down); PMID 22655072, 28650466
- MMP9 (matrix metallopeptidase 9): ExTRI2 (4 up, 1 down); PMID 30180453, 23652996, 24413182, 27083564, 33542902
- IL1B (interleukin 1 beta): ExTRI2; PMID 31217850
- BIRC5 (baculoviral IAP repeat containing 5): ExTRI2; PMID 33244858
- LEF1 (lymphoid enhancer binding factor 1): ExTRI2 (2 up, 0 down); PMID 20603214, 30787621
- SRC (SRC proto-oncogene, non-receptor tyrosine kinase): ExTRI2; PMID 19920076
- NEDD9 (neural precursor cell expressed, developmentally down-regulated 9): ExTRI2 (2 up, 0 down); PMID 21317929, 24413182
- DKK1 (dickkopf Wnt signaling pathway inhibitor 1): ExTRI2; PMID 30787621
- RAB35 (RAB35, member RAS oncogene family): ExTRI2; PMID 23353182
- DAAM1 (dishevelled associated activator of morphogenesis 1): ExTRI2 (2 up, 0 down); PMID 22655072, 32353019
- MYC (MYC proto-oncogene, bHLH transcription factor): ExTRI2 (5 up, 0 down); PMID 30451837, 20176724, 31101875, 33542902, 24616100
- CTNNB1 (catenin beta 1): ExTRI2 (6 up, 2 down); PMID 31217850, 29749449, 31272073, 34589148, 20137080, 20212039, 33116587, 26892600 and 1 more
- TNF (tumor necrosis factor): ExTRI2; PMID 31217850
- ABCC4 (ATP binding cassette subfamily C member 4 (PEL blood group)): ExTRI2 (3 up, 0 down); PMID 27432651
- MMP3 (matrix metallopeptidase 3): ExTRI2; PMID 30180453
- SNAI1 (snail family transcriptional repressor 1): ExTRI2; PMID 26013125
- MAPK8 (mitogen-activated protein kinase 8): ExTRI2; PMID 10829020
- CD44 (CD44 molecule (IN blood group)): ExTRI2; PMID 33244858
- HNF4A (hepatocyte nuclear factor 4 alpha): ExTRI2; PMID 25375359
- BCRP1 (BCR pseudogene 1): ExTRI2 (3 up, 0 down); PMID 27432651
- MMP2 (matrix metallopeptidase 2): ExTRI2 (3 up, 0 down); PMID 30180453, 23652996, 33542902
- IL6 (interleukin 6): ExTRI2; PMID 31217850
- CCND1 (cyclin D1): ExTRI2 (6 up, 0 down); PMID 24413182, 31101875, 20176724, 33542902, 27799526, 24616100
- TTK (TTK protein kinase): ExTRI2; PMID 20823832
- MMP7 (matrix metallopeptidase 7): ExTRI2; PMID 33542902
- PLXNA2 (plexin A2): ExTRI2; PMID 12421720
- RAC1 (Rac family small GTPase 1): ExTRI2 (2 up, 0 down); PMID 23353182
- ALPP (alkaline phosphatase, placental): ExTRI2; PMID 29749449
- MMP13 (matrix metallopeptidase 13): ExTRI2 (2 up, 0 down); PMID 22128168

Repressed targets (14):
- TNFRSF11B (TNF receptor superfamily member 11b): ExTRI2 (1 up, 1 down); PMID 29749449, 31217850
- BCL2L1 (BCL2 like 1): ExTRI2; PMID 29690734
- PLK1 (polo like kinase 1): ExTRI2; PMID 28614913
- RUNX2 (RUNX family transcription factor 2): ExTRI2 (1 up, 1 down); PMID 29749449, 31217850
- WNT3A (Wnt family member 3A): ExTRI2 (3 up, 1 down); PMID 23652996, 31217850
- NHLRC1 (NHL repeat containing E3 ubiquitin protein ligase 1): ExTRI2; PMID 29152446
- BGLAP (bone gamma-carboxyglutamate protein): ExTRI2; PMID 29749449
- TNFSF11 (TNF superfamily member 11): ExTRI2 (0 up, 2 down); PMID 29749449, 31217850
- JAK2 (Janus kinase 2): ExTRI2; PMID 29690734
- WWP2 (WW domain containing E3 ubiquitin protein ligase 2): ExTRI2; PMID 26701932
- SP7 (Sp7 transcription factor): ExTRI2; PMID 29749449
- AXIN1 (axin 1): ExTRI2; PMID 36342472
- STAT1 (signal transducer and activator of transcription 1): ExTRI2; PMID 29690734
- STAT2 (signal transducer and activator of transcription 2): ExTRI2; PMID 29690734

Targets with no sign in the literature, given a positive sign by the database's default rules (3):
- MYOG (myogenin): ExTRI2; PMID 30510196, 12421720
- ROCK1 (Rho associated coiled-coil containing protein kinase 1): ExTRI2; PMID 28650466
- UNCX (UNC homeobox): ExTRI2; PMID 12421720
